# Hereditary myopathy with lactic acidosis
KEGG disease H02866
Category: Inherited metabolic disorder

Hereditary myopathy with lactic acidosis (HML), also known as myopathy with succinate dehydrogenase and aconitase deficiency, is characterised by childhood-onset early fatigue, dyspnoea and palpitations on trivial exercise. It has been reported that mutations in the gene encoding the iron-sulphur cluster scaffold protein (ISCU) cause this disease. ISCU is essential for the activity of mitochondrial iron-sulphur proteins such as succinate dehydrogenase and aconitase.

## Genes
  ISCU (iron-sulfur cluster assembly enzyme)

## Classification
  Human diseases in ICD-11 classification > 08 Diseases of the nervous system > Diseases of neuromuscular junction or muscle > Primary disorders of muscles > 8C73  Mitochondrial myopathies

## Cross-references
  ICD-11: 8C73.Y
  MeSH: C564972
  OMIM: 255125

## References
  Legati A et al. A novel de novo dominant mutation in ISCU associated with mitochondrial myopathy. J Med Genet 54:815-824 (2017) doi:10.1136/jmedgenet-2017-104822
  Mochel F et al. Splice mutation in the iron-sulfur cluster scaffold protein ISCU causes myopathy with exercise intolerance. Am J Hum Genet 82:652-60 (2008) doi:10.1016/j.ajhg.2007.12.012
